Reaction: H+ + NADPH + O2 + 2-Hydroxyacetophenone <-> H2O + NADP+ + 2-Hydroxyphenylacetate (SABIO-RK)
MetaNetX Reaction: MNXR131153

Pseudomonas fluorescens: 4-hydroxyacetophenone monooxygenase (EC 1.14.13.84), hapE (Q93TJ5). Source: Substrate specificity and enantioselectivity of 4-hydroxyacetophenone monooxygenase (PMID 12514023).
  - 2-Hydroxyacetophenone + H+ + NADPH + O2 => 2-Hydroxyphenylacetate + NADP+ + H2O; cofactor FAD; rate law Michaelis-Menten; recombinant; pH 7.5, 30 °C; concentration(NADPH) 0.00025 M, kcat 6.7 ± 0.3 s^-1, kcat/Km(2-Hydroxyacetophenone) 2e+04 M^-1 s^-1, Km(2-Hydroxyacetophenone) 0.00061 ± 0.00012 M, concentration(2-Hydroxyacetophenone) 0 to 0.0061 M